Organism: Prochlorococcus marinus (strain MIT 9313)

Member: Phosphate acyltransferase, gene plsX (PMT_1995), UniProt Q7V4F7, EC 2.3.1.274
  a fatty acyl-[ACP] + phosphate = an acyl phosphate + holo-[ACP] [RHEA:42292]
  Location: Cytoplasm
Member: Glycerol-3-phosphate acyltransferase, gene plsY (PMT_1401), UniProt Q7V5Y3, EC 2.3.1.275
  an acyl phosphate + sn-glycerol 3-phosphate = a 1-acyl-sn-glycero-3-phosphate + phosphate [RHEA:34075]
  Location: Cell inner membrane; Multi-pass membrane protein
  Evidence for the pathway: by sequence model

Pathway: phospholipid metabolism (lipid metabolism) in Prochlorococcus marinus (strain MIT 9313).
